Initiation and amplification mechanisms of neuroinflammation after stroke
Neuroinflammation after stroke: initiation, amplification and therapeutic prospects. Yushuo Duan, et al. J Transl Med. 2026;24(NA). PMC13214329, F1

Overview of the initiation and amplification mechanisms of neuroinflammation after stroke. Stroke triggers brain cells (neurons and astrocytes) to release damage-associated molecular patterns (DAMPs) like HMGB1 and ATP; these danger signals turn on receptors like TLR4/2, RAGE and P2 × 7R on the microvascular endothelium, initiating the MyD88-TRAF6-TAK1-NF-κB and NLRP3 inflammasome pathways, which results in an excessive release of IL-1β, TNF-α, IL-6, chemokines, and MMPs. The neutrophils and CD4⁺ T cells recruited in this process trigger M1-type microglial activation, causing damage to the blood-brain barrier (BBB), breaking down the extracellular matrix, and resulting in more neuronal death, creating a vicious cycle of injury, inflammation, and further nerve injury

Text mining of the figure suggests these Homo sapiens genes: HMGB1, MYD88, IRAK4, IRAK1, TRAF6, BDNF, PDK1, NLRP3, TAB2, TAB3, RIPK1, RIPK3, IL10, GDNF, GSDMD, IL1B, CD4, CCL2
